MNXR198428: reaction in the MetaNetX namespace

Reaction: N-[(3R)-8-[(2E)-but-2-enoyl]-6-(5,6-dihydropyridin-2-yl)-2-oxo-4,8-dihydro-3H-1,5-oxathiocin-3-yl]acetamide = coelimycin P1
Mass and charge balanced.
Compounds:
- N-[(3R)-8-[(2E)-but-2-enoyl]-6-(5,6-dihydropyridin-2-yl)-2-oxo-4,8-dihydro-3H-1,5-oxathiocin-3-yl]acetamide (MNXM1372348; seedM:cpd34532), C17H20N2O4S, charge 0, SMILES C/C=C/C(=O)C1=CC(C2=NCCC=C2)SC[C@H](NC(C)=O)C(=O)O1
- coelimycin P1 (MNXM746765; chebi:142547), C17H20N2O4S, charge 0, SMILES C/C=C/C(=O)/C1=C/C(=C2/C=CCCN2)SC[C@H](NC(C)=O)C(=O)O1

The same reaction in each source database:
- ModelSEED rxn41420: H+ + N-[(3R)-8-[(2E)-but-2-enoyl]-6-(5,6-dihydropyridin-2-yl)-2-oxo-4,8-dihydro-3H-1,5-oxathiocin-3-yl]acetamide = coelimycin P1
